Metabolic engineering of Escherichia coli BW25113 for the production of 5-Aminolevulinic Acid based on CRISPR/Cas9 mediated gene knockout and metabolic pathway modification
Metabolic engineering of Escherichia coli BW25113 for the production of 5-Aminolevulinic Acid based on CRISPR/Cas9 mediated gene knockout and metabolic pathway modification. Changchuan Ye, et al. J Biol Eng. 2022;16:26. PMC9563957, F2

The ATP-driven pathway of L-glutamate biosynthesis in E. coli
